Organism: Mus musculus
Source: CellChatDB v2

Ligand -> receptor pairs (+ joins subunits):
Lrrc4c -> Ntng1 (cell-cell contact; KEGG: mmu04514)
Lrrc4 -> Ntng2 (cell-cell contact; KEGG: mmu04514)
Lrrc4b -> Ptprf (cell-cell contact; KEGG: mmu04514)

Ligand-side genes: Lrrc4 (Leucine-rich repeat-containing protein 4); Lrrc4b (Leucine-rich repeat-containing protein 4B); Lrrc4c (Leucine-rich repeat-containing protein 4C)
Receptor genes: Ntng1 (Netrin-G1); Ntng2 (Netrin-G2); Ptprf (Receptor-type tyrosine-protein phosphatase F)

Signalling family: NGL signalling